Relations of Homo sapiens KCNIP2-AS1 in Comparative Toxicogenomics Database, through Pathway Commons

KCNIP2-AS1 is affected by butanal [PMID 26079696]; triclosan [PMID 30510588].